Curated chemical-gene interactions, Comparative Toxicogenomics Database
Organism: Homo sapiens

The compound results in decreased susceptibility to protein:
- IGF1, IGF2 (PMID 16485066)

The compound results in increased expression of mRNA:
- ACE2 (PMID 32808185)

The compound results in decreased activity of protein:
- KCNH2 (PMID 24052561)

Interactions in context:
- the compound inhibits the reaction [Indomethacin results in increased activity of CASP3 protein] (PMID 23022152)
- the compound inhibits the reaction [Indomethacin results in increased activity of CASP9 protein] (PMID 23022152)
- the compound inhibits the reaction [Tetrachlorodibenzodioxin results in increased activity of CYP1A1 protein] (PMID 18493746)
- the compound inhibits the reaction [Tetrachlorodibenzodioxin results in increased activity of CYP1A2 protein] (PMID 18493746)
- the compound inhibits the reaction [tributyltin results in increased phosphorylation of EIF2S1 protein] (PMID 23743301)
- the compound inhibits the reaction [tributyltin results in increased expression of HSPA5 protein] (PMID 23743301)
- the compound inhibits the reaction [[chlorocresol results in increased activity of RYR1 protein] inhibits the reaction [Lipopolysaccharides results in increased expression of IL10 protein]] (PMID 17707769)
- the compound inhibits the reaction [[chlorocresol results in increased activity of RYR1 protein] which results in increased transport of Calcium] (PMID 17707769)

Effects on cell and tissue processes:
- the compound inhibits the reaction [Indomethacin results in increased activation of cysteine-type endopeptidase activity], in Caco-2 Cells (PMID 23022152)
- the compound inhibits the reaction [Indomethacin results in increased apoptotic process], in Caco-2 Cells (PMID 23022152)
- the compound inhibits the reaction [Glyburide results in increased calcium-mediated signaling], in Hep G2 Cells (PMID 10441486)
- the compound inhibits the reaction [Indomethacin results in decreased cell population proliferation], in Caco-2 Cells (PMID 23022152)
- the compound inhibits the reaction [Arsenic Trioxide affects cellular calcium ion homeostasis], in Neurons, Cell Line, Tumor (PMID 17376498)
- the compound inhibits the reaction [Arsenic Trioxide affects cellular calcium ion homeostasis], in HEK293 Cells (PMID 17376498)
- the compound inhibits the reaction [Glucose promotes the reaction [Bupivacaine affects cellular calcium ion homeostasis]], in Neurons, Cell Line, Tumor (PMID 34060177)
- the compound inhibits the reaction [Indomethacin results in increased mitochondrial calcium ion transmembrane transport], in Caco-2 Cells, Mitochondria (PMID 23022152)
- the compound inhibits the reaction [Indomethacin results in increased positive regulation of release of sequestered calcium ion into cytosol], in Caco-2 Cells (PMID 23022152)
- the compound inhibits the reaction [Indomethacin results in increased release of cytochrome c from mitochondria], in Caco-2 Cells (PMID 23022152)
- the compound results in decreased vasoconstriction, in Cerebral Arteries (PMID 18696267)
- the compound results in increased wound healing, spreading of cells, in Keratinocytes, Cell Line (PMID 30684528)

Compound: Dantrolene (MeSH D003620)
